Organism: Acinetobacter baumannii (strain AYE)

Member: Ubiquinone biosynthesis O-methyltransferase, gene ubiG (ABAYE3834), UniProt B0V5X4, EC 2.1.1.222, 2.1.1.64
  a 3-demethylubiquinol + S-adenosyl-L-methionine = a ubiquinol + S-adenosyl-L-homocysteine + H(+) [RHEA:44380]
  a 3-(all-trans-polyprenyl)benzene-1,2-diol + S-adenosyl-L-methionine = a 2-methoxy-6-(all-trans-polyprenyl)phenol + S-adenosyl-L-homocysteine + H(+) [RHEA:31411]
  Evidence for the pathway: by sequence model

Pathway: ubiquinone biosynthesis (cofactor biosynthesis) in Acinetobacter baumannii (strain AYE).
